Organism: Pseudomonas aeruginosa PAO1
Location: Periplasmic

Protein: probable 3-mercaptopyruvate sulfurtransferase (PA1292)